A KEGG ortholog group

[Functional classification]
  KEGG Orthology (KO) > Brite Hierarchies > Protein families: metabolism > Lipid biosynthesis proteins
  Lipid biosynthesis proteins > Fatty acid synthase > Component type

Name of this ortholog: acyl-coenzyme A thioesterase 9
KEGG ortholog K17361
Symbol: ACOT9
EC: 3.1.2.-

[Genes in model organisms]
  Homo sapiens (human): ACOT9
  Mus musculus (house mouse): Acot9, Acot10
  Drosophila melanogaster (fruit fly): CG13771, CG1635, CG1638, CG1774
  Caenorhabditis elegans (nematode): F57F4.1, T07D3.9
  Arabidopsis thaliana (thale cress): AT2G30720, AT5G48370
  Rattus norvegicus (rat): Acot9
  Danio rerio (zebrafish): acot9.2, acot9.1
  Oryza sativa japonica (Japanese rice): 4347589

[References]
  Tillander V et al. Acyl-CoA thioesterase 9 (ACOT9) in mouse may provide a novel link between fatty acid and amino acid metabolism in mitochondria. Cell Mol Life Sci 71:933-48 (2014) PMID:23864032
